Ligand: Ndp
Organism: Mus musculus
Protein name: Norrin

Receptors in cell-cell communication lists:
- Fzd4 (Frizzled-4): listed by Baccin 2020, Cain 2020, ConnectomeDB2025, LIANA mouse consensus, NicheNet v1, OmniPath ligrecextra, Skelly 2018, Yuzwa 2016; stimulation; Cytokine; ecm ligand; curators' verdict: not expressed; PMID 15035989, 24186977, 23180781, 26158506, 21856951, 17955262, 20427659, 19837033
- Lgr4 (Leucine-rich repeat-containing G protein-coupled receptor 4): listed by Baccin 2020, Cain 2020, ConnectomeDB2025, LIANA mouse consensus, NicheNet v1, OmniPath ligrecextra, Skelly 2018; inferred from the human pair; Cytokine; ecm ligand; curators' verdict: not expressed; PMID 23444378
- Lrp5 (Low-density lipoprotein receptor-related protein 5): listed by NicheNet v1, Yuzwa 2016; predicted